L-rhamnose degradation in Clostridium beijerinckii (strain ATCC 51743 / NCIMB 8052) (Clostridium acetobutylicum)

Class: Carbohydrate degradation

Sub-pathway: glycerone phosphate from L-rhamnose
Step 1 of 3: L-rhamnose isomerase, gene rhaA (Cbei_0446), UniProt A6LQK4, EC 5.3.1.14
  L-rhamnopyranose = L-rhamnulose [RHEA:23160]
  Cofactors: Mn(2+)
  Location: Cytoplasm
  Evidence for the pathway: by sequence model
